Phenylgalactoside
KEGG compound C02578

[Properties]
- Formula: C12H16O6
- Exact mass: 256.0947
- Mol weight: 256.2518

[Cross-references]
- PubChem: 5573
- ChEBI: 8098
- PDB-CCD: 56N[PDBj]
- NIKKAJI: J150.784B
